Acrylamide (part 1 of 4)
Rattus norvegicus, Comparative Toxicogenomics Database, MeSH D020106

Acrylamide results in decreased expression of mRNA:
- A1cf, Aard, Abca8a, Abcc6, Abcd2, Abhd14a, Abhd8, Abo, Abracl, Acap2, Acat2, Acmsd, Acot4, Acox2, Acp2, Acss1, Acvr2b, Acyp2, Adam17, Adam18, Adam23, Adam5, Adamtsl4, Adcy2, Adcy6, Adcy7, Add2, Adgra3, Adh4, Adora3, Adra2a, Adrb2, Afap1l1, Agbl4, Aggf1, Agmat, Ago4, Agpat5, Agxt2, Ahcyl1, Ahnak2, Ahrr, Ahsg, Aicda, Aif1l, Aire, Ak1, Akap11, Akap14, Akap6, Akap7, Akap9, Akr1c2, Aldh4a1, Aldh8a1, Alkbh7, Alox15, Alox5, Alpl, Ambp, Amy1, Angptl1, Angptl6, Ankk1, Ankle2, Ankrd29, Ankrd40, Ankrd42, Ankrd9, Anks6, Antxr1, Ap1s2, Ap3m2, Ap4b1, Ap4m1, Apaf1, Apcs, Aph1a, Aph1b, Apln, Aplnr, Apoa5, Apob, Apobec4, Appbp2, Aqp11, Aqp4, Arhgap20, Arhgap5, Arhgef15, Arhgef26, Arhgef38, Arid4b, Ark2n, Armc2, Armcx2, Armcx6, Armh4, Arrdc1, Arsa, Arsg, Art1, Art3, Art5, Asb10, Asb14, Asb18, Asb5, Asmt, Ate1, Atf3, Atf6, Atp1b2, Atp1b4, Atp8b1, Atraid, Atrnl1, Atrx, Avil, Awat2, B3galt1, B3galt2, B3gnt6, B4galt6, Bag3, Baiap2l2, Basp1, Batf3, Bbs4, Bcap31, Bcl6b, Bcorl1, Bdp1, Bend5, Bend7, Bhlhe23, Bhlhe40, Bhlhe41, Bhmt, Bicd2, Birc7, Bmal2, Bmp5, Boc, Bola2, Borcs8, Bpgm, Btk, C10h16orf90, C10h1orf35 (PMID 28959563)
- C11h3orf70, C13h1orf115, C18h18orf32, C18h5orf46, C1ql1, C1qtnf3, C1qtnf6, C20h6orf15, Miso1, C3ar1, C3h11orf91, C5ar2, C7, C8h11orf65, C8h11orf71, C8h11orf97, Cacna1a, Cacna1g, Cacnb4, Cacul1, Calhm1, Camk2a, Camk2b, Camk2d, Camk2g, Cap2, Capn15, Ca14, Ca6, Carm1, Cass4, Cbll1, Cbln2, Cbln3, Ccdc112, Ccdc148, Ccdc150, Ccdc169, Ccdc184, Ccdc50, Ccdc54, Ccdc8, Ccdc9, Ccer1, Ccl12, Ccl27, Ccnd1, Ccng1, Ccnk, Ccr10, Ccr2, Ccsap, Cd209f, Cd24, Cd300lb, Cd34, Cd44, Cd55, Cd74, Cd93, Cdan1, Cdc34, Cdc42, Cdc42bpb, Cdc42bpg, Cdc42ep1, Cdc42ep2, Cdh13, Cdh23, Cdk14, Cdk17, Cdk5rap1, Cdkl2, Cdkn1c, Cds1, Cdyl2, Ceacam1, Cebpe, Cep15, Cep295nl, Cercam, Cers1, Cers3, Cfap144, Cfap210, Cfap43, Cfap77, Cfap95, Cfc1, Cfl2, Cflar, Chat, Chd2, Chodl, Chordc1, Chp2, Chrd, Chrdl1, Chrna1, Chrna4, Chrnb3, Chrng, Chst12, Chst9, Cilp, Ckmt2, Clcn6, Clcnkb, Cldn18, Cldn2, Cldn34b, Cldn7, Clec1a, Clec2dl1, Clec4d, Clic4, Clpsl2, Cndp1, Cnga1, Cnksr2, Cnn3, Cnnm1, Cnnm4, Cnot1, Cnpy2, Cnr1, Cntn3, Coa5, Cog7, Col15a1, Col19a1, Col3a1, Col5a2, Col6a1, Col6a2, Col6a3, Commd2, Comp, Cops7b, Cort, Cox8a, Cox8c, Cp, Cpa1, Cplx2, Cpne3, Cpz, Crp, Crtap, Crybb1 (PMID 28959563)
- Cryge, Csad, Csf1r, Csf2, Csnk1e, Cspg5, Ctdnep1, Ctdsp1, Ctnna3, Ctnnbip1, Ctps2, Cts7l1, Ctsb, Cul5, Cwc25, Cxadrl1, Cxcl13, Cycsl3, Cym, Cyp26b1, Cyp2b3, Cyp2c22, Cyp2c79, Cyp3a23-3a1, Cyp3a73, Cyp4a8, Cyp4f5, Cyyr1, Dab2, Dact2, Dbn1, Dbp, Dcakd, Dchs1, Ddit3, Ddo, Ddr2, Ddrgk1, Ddx6, Defa6, DEFB12, Dennd2c, Des, Dhdds, Dhrs2l1, Dkk2, Dkk4, Dlg5, Dll1, Dll4, Dnah11, Dnah8, Dnai3, Dnajc13, Dnajc5b, Dnase2, Dnmt3a, Dok4, Dpep1, Dpep2, Dpm2, Dpm3, Dppa3, Dppa3l1, Drd1, Dsc3, Dsg4, Dtx2, Dusp10, Dusp13b, Dusp3, Dusp6, Dusp8, Dydc2, Dyrk1b, Dzip1l, Dzip1-ps1, E2f6, Ebf3, Ece1, Eci3, Ecm1, Ecpas, Eddm3b, Ednrb, Eepd1, Efcc1, Efemp2, Efnb2, Egr3, Ehd4, Eif2ak3, Eif4e3, Elavl4, Ell3, Adgre4, Enkur, Enthd1, Eogt, Epb41l1, Epb42, Epdr1, Epha5, Ephx3, Epm2a, Eqtn, Erbb2, Erlin2, Esm1, Espn, Etnk1, Ets1, Etv5, Etv6, Eva1a, Extl1, Extl3, Eya1, F11r, Faf2, Fam110d, Fam163b, Fam178b, Fam186b, Fam193b, Fam199x, Fam219a, Fam219b, Fam236d, Fam241b, Fam25a, Fam53b, Fasn, Fat2, Fau, Fbln1, Fbln2, Fbln7, Fbn1, Fbn2, Fbp2, Fbxo31, Fbxo43, Fcmr, Fcna, Fdcsp, Fem1a, Ferd3l, Fev, Fezf1 (PMID 28959563)
- Fgb, Fgf14, Fgf21, Fgf7, Fhl1, Fibcd1, Fign, Fktn, Fmo9, Fnbp1, Fnbp1l, Focad, Folr2, Foxc2, Foxn4, Foxo4, Foxp1, Foxs1, Fpr1, Frem2, Frmd3, Frmpd4, Fscn1, Fscn3, Fstl1, Fubp3, Furin, Fus, Fxr1, Fxyd1, Fxyd6, Fyco1, Fzd8, Gabarapl1, Gabbr1, Galm, Galnt10, Gapdh, Gapdh-ps1, Gas2l1, Gas7, Gata1, Gatad2b, Gcnt2, Gdf11, Gdf2, Gfra1, Gfra2, Ggct, Ghr, Gipc2, Gja3, Gjc3, Glb1l, Glipr2, Glra2, Glrb, Glrx, Glrx5, Glud1, Gmeb2, Gmip, Gna15, Gnao1, Gng11, Gng8, Got1, Gp2, Gp5, Gpc1, Gpc2, Gpc3, Gpd2, Gpr101, Gpr137c, Gpr151, Gpr3, Gpr45, Gpr84, Gpr88, Gprc5a, Gpx7, Gpx8, Grb10, Grb14, Grem1, Gria1, Gria2, Gria3, Grid1, Grm1, Grm3, Grpel2, Grtp1, Gsg1, Gsg1l, Gsn, Gsta4, Gtf2a1, Gucy2f, Gulo, Gulp1, Gusb, Gvin1, Gypc, Gzmf, H19, H1f0, H2ap, H3c1, Hacd4, Hamp, Hapln1, Has1, Has2, Hbegf, Hbz, Hcar2, Hdac11, Hdac5, Hdc, Hdx, Heatr4, Hes1, Hey2, Hhatl, Hhipl2, Hic1, Hipk2, Hipk3, Hlx, Hmgxb4, Hmx2, Hnf1b, Hnrnpa3, Hnrnpu, Hoxa2, Hoxb2, Hpdl, Hps1, Hras, Hsd17b11, Hspa12b, Hspa1a, Hspa1l, Hspb1, Hspb2, Hspb3, Hspb7, Hspb9 (PMID 28959563)
- Htr3a, Htr6, Hycc2, Hydin, Hyi, Iah1, Ier5l, Ifi27, Ifna1, Ift122, Igdcc4, Igfbp6, Igfbp7, Igfbpl1, Igll1, Igsf1, Il13, Il17rb, Il18rap, Il1a, Il1b, Il1r1, Il1rapl1, Il33, Il34, Ing3, Inhba, Inhbb, Inhca, Inka1, Ino80e, Inpp5e, Ip6k1, Drc10, Iqgap1, Irak3, Irf2, Irf4, Irgc, Irs1, Irs4, Irx1, Irx5, Itga1, Itgae, Itih1, Itln1, Itpkb, Itsn1, Jam2, Jazf1, Jkampl, Jph1, Kank1, Kat2b, Kcna7, Kcnab1, Kcnc2, Kcnd3, Kcng4, Kcnh3, Kcnh7, Kcnip2, Kcnj11, Kcnj8, Kcnk10, Kcnk15, Kcnk2, Kcnk5, Kcnmb1, Kcnmb2, Kcnq3, Kcns3, Kctd1, Kctd8, Kdm5a, Kel, Kif14, Kif16b, Kif1b, Kif1c, Kif27, Kitlg, Klc4, Klf1, Klf11, Klf14, Klf5, Klf7, Klhl23, Klhl31, Klhl38, Klk1, Klk1c8, Klk8, Klk6, Klk7, Klra2, Kmt2e, Kng1, Kpna3, Krt12, Krt28, Krt33b, Krt90, Lama4, Lamc1, Lca5l, Paep, Lcn4, Lcn8, Lcorl, Ldb2, Lgi1, Lgi2, Lgr5, Lhcgr, Lif, Lim2, Litaf, Lmbr1l, Lmo2, Lmod1, Lmx1a, Lox, Loxl1, Loxl4, Lrfn1, Lrrc15, Lrrc17, Lrrc2, Lrrc20, Lrrc28, Lrrc39, Lrrc3b, Lrrc51, Lrrc71, Lrrc73, Lrrc74a, Lrrc8a, Lrrcc1, Lrrfip1, Lrrtm1, Lrrtm2, Lsamp, Lsm6, Lsmem2, Lsp1, Lsr, Ltc4s, Lurap1l (PMID 28959563)
- Lxn, Lyc2, Lyrm2, Lyzl6, Mab21l2, Mab21l3, Maco1, Mad2l2, Mafa, Magea13, Mageb1l1, Magi2, Mamstr, Man2a1, Maob, Map1lc3b, Map7d1, Mapkbp1, Mapt, Marchf11, Marcks, Marveld2, Marveld3, Masp2, Matn2, Matn3, Mboat2, Mcm4, Mdfi, Me3, Mei4, Meis1, Mettl26, Mex3d, Mfsd1, Mgat3, Mgat5, Mgst3, Mill2, Mid1, Mindy4, Nifk, Mlip, Mmgt2, Mmp14, Mob1a, Mob2, Mogat1, Morc2, Morn2, Mospd1, Mpdu1, Mphosph6, Mpo, Mpp4, Mpv17l2, Mrc1, Mrgprf, Mroh2a, Mroh2b, Mrpl19, Mrpl3, Mrpl40, Mrpl43, Mrps28, Mrrf, Msl2, Msrb2, Msx2, Mt1a, Mt2, Mterf2, Mtg2, Mttp, Muc4, Mucl3, Mustn1, Mx1, Mx2, Mxi1, Mxra8, Myadml2, Myl4, Mylip, Mylk3, Myo1f, Myo3b, Myo9b, Myom3, Myot, Myoz3, Myt1, Nacc2, Naip5, Nanog, Ncr1, Necab3, Necap2, Nectin3, Nell2, Neu4, Nf1, Nfe2l2, Nfrkb, Nfyc, Ngef, Niban1, Nid1, Ninj2, Nipa1, Nkd1, Nkiras1, Nkx2-5, Nkx2-6, Nkx3-1, Nkx6-2, Nlgn3, Nlrc4, Nlrp3, Nmb, Nod1, Nol3, Nos1, Noxo1, Npas2, Npas3, Nphs2, Npnt, Nppc, Nr1d1, Nr1h4, Nr2f2, Nradd, Nrcam, Nrep, Nrg2, Nrp1, Nrxn3, Nsmf, Nsun7, Ntm, Ntrk2, Nub1, Nudt15, Nudt3, Numb, Nupr1, Nxph3, Nxt2, Oas1f (PMID 28959563)
- Obsl1, Ogdh, Ogn, Olr1024, Olr1090, Olr1096, Olr1428, Olr1454, Olr1523, Olr1675, Olr1731, Olr5, Olr551, Olr621, Olr943, Olr952, Omp, Opa3, Or10a3, Or10a48, Or10a49, Or10d1b, Or10j3, Or10n1, Or10p22, Or11g27, Or12j2, Or13a26b, Or13c3f, Or13f5, Or14a258, Or14j5b, Or14j5c, Or14p1, Or1ad8, Or1e28, Or1e32, Or1f20d, Or1f21, Or1j16, Or1j16b, Or1l4b, Or1n1b, Or1o2, Or1s2, Or1x2, Or2a5, Or2a57, Or2a7, Or2ag20, Or2ak5, Or2c1, Or2d2b, Or2f1b, Or2t29, Or2t44, Or2t45, Or2t45b, Or2y1, Or3a1, Or4a2, Or4a66c, Or4a68, Or4a80, Or4c102, Or4c108b, Or4c109, Or4c11, Or4c111, Or4c112b, Or4c31, Or4c31c, Or4c99, Or4d6, Or4f15, Or4f60b, Or4f7b, Or4k48, Or4s2, Or51a25, Or51a7, Or51b17, Or56b2, Or5ac24, Or5aq6, Or5b106, Or5bb12, Or5l13, Or5m11, Or5p76, Or5w1, Or5w19, Or5w8b, Or6b1, Or6b3, Or6b9, Or6c202e, Or6c214, Or6c68, Or6c69e, Or6c7, Or6c74, Or6n1, Or6n2, Or7g23c, Or7g33, Or7g89, Or8a1b, Or8b101, Or8b1b, Or8b46d, Or8b49, Or8c10, Or8c10b, Or8c15b, Or8c18, Or8g20, Or8g26, Or8g52, Or8g52b, Or8j3b, Or8u10, Or9i13, Or9i14, Or9k2b, Orai3, Osr2, Otog, Otud1, Oxr1, P2rx2, P2ry10b, P2ry12, Pabpc4, Pabpc4l, Pabpn1l, Pacrg, Pak5, Palm2akap2, Pam, Pamr1, Parvb, Parvg, Pbx1, Pcbp4, Pcdh17, Pcdh18, Pcdhb11, Pcdhb19, Pcdhb20 (PMID 28959563)
- Pcdhb9, Pcdhga8, Pcmtd2, Pcolce, Pcp4l1, Pcsk6, Pdc, Pde2a, Pde7a, Pdlim3, Pdp2, Pdzd2, Pdzd8, Pdzrn3, Pebp4, Peli2, Per1, Per3, Perm1, Pex14, Pf4, Pfkfb1, Pfkl, Pfkm, Pgap2, Pgpep1, Phactr3, Pheta1, Phf8, Phkb, Phyh, Pi16, Pias3, Pigh, Pigt, Pik3ip1, Pik3r3, Pim1, Pink1, Pip5k1a, Pira2, Pitpnm1, Pitrm1, Pkd2l1, Pkia, Pla2g2d, Pla2g4e, Plaat1, Plac9, Plagl2, Plcb1, Plcd3, Plcd4, Plekhh1, Plk2, Plk5, Plod1, Plp2, Plxnd1, Pmfbp1, Pnliprp1, Pnma8a, Pnoc, Podxl2, Poglut3, Poli, Pon2, Popdc1, Postn, Pou2af1, Pou2f1, Pou2f3, Ppara, Ppp1r1c, Ppp1r3a, Ppp1r3c, Ppp2r3a, Prag1, Pramef12, Pramef27, Pramel6, Prcp, Prdm1, Prex1, Prg4, Prkaa2, Prkar2a, Prkd3, Prl6a1, Prlr, Prob1, Prokr2, Oprpn, Prpf19, Prpf39, Prpmp5, Prr3, Prrx1, Prss41, Prss8, Prtg, Prtn3, Psen2, Psma6-ps1, Psma8, Psmb11, Pstpip2, Ptafr, Ptch1, Pten, Ptgis, Ptgr3, Ptgs2, Pthlh, Ptp4a2, Ptpn3, Ptpn7, Ptprf, Ptprn2, Ptpro, Ptprq, Ptprs, Ptx3, Pvr, Pycr1, Pygo1, Pzp2, Rab1b, Rab2b, Rab32, Rab34, Rad21l1, Rai14, Rala, Ralgds, Ranbp3l, Rangrf, Rap1gds1, Rasa1, Rasgrp3, Rassf4, Rax, Rbm4b, Rbp1, Rcan3, Rcbtb1, Reck, Reep1, Rest, Rev3l (PMID 28959563)
- Rftn2, Rfx7, Rfx8, RGD1562890, RGD1565323, Rgma, Rgs2, Rgs3, Rhbdf1, Rhoc, Rhoj, Rhoxf10, Rhpn2, Rims2, Ripk1, Rnase11, Rnase12, Rnase2, Rnd3, Rnf10, Rnf14, Rnf207, Rnf216, Rnf40, Ro60, Robo2, Ropn1, Rora, Rpe65, Rpia, Rpn1, Rps3, Rrad, Rragd, Rras2, Rsad2, Rsbn1l, Rsph10b, Rspo1, RT1-CE1, RT1-Db1, RT1-DOb, Rt1-ec2, RT1-M10-ps1, Rtkn, Rtn4, Rufy2, Rxfp3, Rxrg, S100a11, Samd13, Samd14, Saxo1, Scaf4, Scai, Scand1, Scaper, Scarb1, Scd, Scgb2a1, Scgb2b2, Scn1a, Scn4a, Scn4b, Sct, Sdhaf3, Sec31b, Sec61g-ps8, Sel1l2, Selenop, Sema3c, Sema3d, Sema3g, Sema5a, Sema6c, Sema6d, Septin10, Septin4, Serp2, Serpina12, Serpina3c, Serpina3n, Serpinb6b, Serpine3, Serping1, Sertad3, Sesn3, Sez6l, Sf3a3, Sfrp2, Sfrp5, Sfxn5, Sgca, Sgcb, Sgcd, Sgsm1, Sh2d4a, Sh3bgr, Sh3bgrl, Sh3bgrl3, Sh3bp4, Shc2, She, Shisa4, Shisa8, Shox2, Shpk, Shprh, Shroom2, Shtn1, Sin3a, Sipa1l1, Sipa1l2, Slc12a3, Slc16a10, Slc16a2, Slc16a5, Slc1a7, Slc22a1, Slc22a12, Slc22a15, Slc22a23, Slc22a19, Slc22a5, Slc23a1, Slc25a12, Slc25a16, Slc25a31, Slc25a34, Slc25a36, Slc25a4, Slc26a5, Slc2a12, Slc2a13, Slc2a4, Slc2a7, Slc30a3, Slc37a4, Slc38a6, Slc39a5, Slc41a3, Slc4a10, Slc4a4, Slc5a1l1, Slc5a4, Slc6a11, Slc6a18, Slc6a3, Slc6a6, Slc7a12 (PMID 28959563)
- Slc7a14, Slc8a3, Slc9a3, Slc9b1, Slc9b2, SLCO1A2, Slco1b2, Slco4c1, Slco5a1, Slit2, Slitrk2, Slk, Slmap, Sln, Smad1, Smad9, Smarca1, Smarca2, Smarcc1, Smoc1, Smr3a, Snta1, Sntb1, Soat1, Socs3, Sorcs2, Sos2, Sox10, Sox4, Sox6, Sox8, Spaca5, Spaca6, Sparc, Spart, Spata19, Spata24, Spata46, Spats2l, Spem1, Spetex2f, Spi1, Spink2, Spink5, Spmip10, Spmip6, Spmip8, Spopfm2l2, Spry4, Spsb4, Sptb, Srf, Srgap2, Srsf3, Ssbp4, Ssh1, Ssh3, Sspn, Sstr1, Ssuh2, St3gal2, St6galnac3, St6galnac5, St6galnac6, St8sia3, Stambp, Stard13, Stard9, Stath, Stk32b, Stk32c, Stmn4, Stpg2, Stxbp4, Styxl1, Sulf1, Svs3b, Swt1, Syndig1, Syne1, Syngr3, Synj1, Synj2, Synpr, Syt1, Sytl2, Taar1, Taar7h, Taar8a, Tacc2, Taf7l, Tafa3, Tango2, Tapbp, Tas1r2, Tas2r114, Tas2r118, Tasor, Tbc1d2, Tbkbp1, Tbl1xr1, Tbx20, Tbx22, Tcaim, Tceal5, Tceal7, Tcf21, Tcf7l1, Tcp1, Tcp11l2, Tcta, Tdpoz1-ps4, Tdrd3, Tead3, Tecpr1, Tecta, Tent5a, Tescl, Tet2, Tex13b, Tex36, Tex9, Tf, Tfr2, Tgfb1, Tgfb2, Thap3, Thbd, Thnsl2, Alyref, Thumpd1, Timp3, Tinag, Tk2, Tktl1, Tlcd1, Tlk2, Tlr10, Tlr9, Tm2d3, Tm4sf1, Tm4sf19, Tm7sf2, Tmbim6, Tmcc2, Tmcc3, Tmem132b, Tmem132d, Tmem150a, Tmem169 (PMID 28959563)
- Tmem229a, Tmem233, Tmem234, Tmem260, Tmem268, Tmem269, Tmem38b, Tmem47, Tmem65, Tmem79, Tmem87a, Tmprss15, Tmprss6, Tmprss9, Tmtc4, Tnfaip3, Tnfaip6, Tnfrsf10b, Tnnc1, Tnrc18, Tns3, Tnxa-ps1, Tnxb, Tox3, Tpbpa, Tph1, Tpi1, Tprg1, Tpt1, Tpte2, Trem1, Treml1, Trib1, Trib2, Trim16, Trim17, Trim47, Trim6, Trim75-ps1, Triml2, Trip10, Trpc3, Trpt1, Trpv4, Trpv5, Trrap, TRY4, Tsacc, Tshr, Tshz3, Tslp, Tspan11, Tspan2, Tspoap1, Tspyl2, Ttc4, Ttc7b, Ttl, Ttyh1, Ttyh2, Ttyh3, Tuba8, Tubb2b, Tut4, Tyrobp, U2surp, Uaca, Ube2b, Ube2d1, Ube2l6, Ube2ql1, Ubn2, Ucn3, Ugt2a1, Ugt2b15, Ugt2b37, Umod, Unc119b, Upf1, Upk1b, Upk2, Uprt, Urah, Usp15, Usp2, Usp32, Usp42, Usp46, Vamp8, Vangl1, Vat1, Vcan, Vegfa, Vezt, Vil1, Vkorc1, Vldlr, Vom1r2, Vom1r36, Vom1r46, Vom1r67, Vom1r76, Vom1r95, Vom2r11, Vom2r15, Vom2r18, Vom2r24, Vom2r27, Vom2r29, Vom2r31, Vom2r32, Vom2r60, Vps13a, Vps25, Vps37d, Vps41, Vsir, Vstm2a, Vtcn1, Vtn, Vwa5al1, Wdr37, Wdtc1, Wfdc1, Wfdc18, Wfdc2, Wfdc3, Whr1, Wnk1, Wnt16, Wwc2, Wwox, Xkr4, Xkr6, Xrra1, Ybx1, Ybx3, Ypel5, Zbtb12, Zbtb20, Zbtb38, Zbtb43, Zcchc14, Zcchc24, Zfand4, Zfhx2, Zfp106, Zfp169, Zfp213, Zfp287 (PMID 28959563)
- Zfp322a, Zfp358, Zfp365, Zfp385a, Zfp395, Zfp467, Zfp503, Zfp52, Zfp521, Zfp605l1, Zfp641, Zfp689, Zfp7, Zfp709l1, Zfp748, Zfp799, Zfp831, Zfp93, Zfpm2, Zim1, Zkscan2, Zmynd15, Zscan25, Zyg11b (PMID 28959563)
- Abra, Acta1, Atp2a1, Brca1, Casq1, Cenpf, Ckm, Cox6a2, Mb, Mybpc1, Myh1, Myoz1, Per2, Pgam2, Prkar1b, Pvalb, Ryr1, Sgo2, Tnnc2, Tnni2, Tnnt3, Top2a, Tpm1, Tpm2, Trdn (PMID 28606764)
- Bglap, Fos, Itgav, Mcpt8, Myl1, Myl11, Nr4a1, Nr4a2, Nr4a3, Oprk1, Ttn, Vip (PMID 22197712)
- Bdnf, Cspg4, Dcx, Dpysl3, Gfap, Mag, Mal, Ncam2, Nes, Pdgfra, Reln (PMID 36328537)
- Akt2, Foxo1, Gck, Ins1, Pck1, Pdx1, Pik3ca (PMID 31644924)
- Arhgef7, Col1a1, Cyp11a1, Gap43, Tgm2 (PMID 15749267)
- Gss, Pcna, Sod1, Srd5a1 (PMID 22459607)
- Egr2, Lrrc34, Rhcg (PMID 32151602)
- Cyp17a1, Star (PMID 36598108)
- Gpx4, Slc7a11 (PMID 36154307)
- Il10, Kif6 (PMID 38614435)
- Bcl2 (PMID 27920337)
- Glul (PMID 12853321)
- Hnf4a (PMID 38604440)
- Hsd17b3 (PMID 37987225)
- Mir193b (PMID 33582169)
- Tjp1 (PMID 22801078)

Acrylamide results in increased expression of mRNA:
- 1700009N14Rikl, 2610318N02Rikl, 6430548M08Rikl, 9530082P21Rikl, Aaas, Aagab, Abcb7, Abcc3, Abcc4, Abcd3, Ache, Actn2, Acy1, Adam4, Adamts15, Adamts6, Adamts8, Adarb2, Adat3, Adgre5, Adgrg1, Adgrg5, Adh1c, Adnp2, Adora2b, Adss1, Aga, Ahcy, Ajap1, Akap1, Akap12, Akip1, Akirin1, Akna, Akr1c14, Aldh16a1, Aldh18a1, Aldh1b1, Aldh5a1, Aldoa, Aldoart2, Alg12, Amotl2, Amt, Ankrd22, Ankrd35, Ankrd55, Ankrd65, Anks4b, Anp32e, Antkmt, Anxa8, Ap1b1, Ap1m2, Ap3m1, Ap3s2, Apc2, Apeg3, Apex2, Apol7b-ps1, Aqp6, Arf4, Arf6, Arhgap11a, Arhgap8, Arhgef16, Arhgef28, Arih1, Arih2, Arl15, Arl6, Arl6ip1, Armc6, Armc7, Armc8, Arpc1b, Arsb, Artn, Asah2, Asb16, Ascc2, Ascl2, Asf1b, Asic1, Asphd1, Ass1, Atg10, Atg2b, Atoh8, Atp11b, Atp13a4, Atp1b1, Atp5f1c, Atp6ap2, Atp6v0d1, Atp6v0d2, Atp6v1d, Atp8a1, Atp9b, Aunip, Aurkb, Aurkc, Aven, Azin2, Qtgal, B4galt7, Baat, Bap1, Bard1, Bbs1, Bcan, Bcap29, Bcdin3d, Bcl6, Bdh1, Best1, Bhlha15, Bicdl1, Bin1, Birc5, Bltp3b, Bmal1, Bmpr1a, Bnc2, Bnip1, Bnip3, Bpifa2f, Bpifb2, Bpnt2, Brf1, Brinp1, Brip1, Bsg, Bspry, Bst1, Btbd1, Btg3, Btn3a2, Bub1b, Bzw1, C11h21orf91, C15h14orf93, C2h5orf34, C5h1orf159, Cacng6, Cadps2, Cald1, Calml5, Capg, Capn10 (PMID 28959563)
- Capns2, Capza1, Card19, Card9, Cartpt, Caskin1, Casp8, Catsperg, Cbfa2t2, Cblc, Cbln1, Cbr3, Cc2d1b, Vma22, Ccdc117, Ccdc159, Ccdc39, Ccdc47, Ccdc51, Drc2, Ccdc82, Ccdc88b, Ccna2, Ccnb1, Ccnb2, Ccne1, Ccr1, Ccr7, Ccs, Cct2, Cct5, Cct6a, Cd101, Cd200r1, Cd38, Cd3e, Cd46, Cd52, Cdc20, Cdc25c, Cdc27, Cdc45, Cdca2, Cdca4, Cdca5, Cdcp1, Cdh16, Cdh3, Cdk1, Cdk16, Cdk5rap3, Cdkn1a, Cdrt15l2, Cebpd, Cend1, Cenpa, Cenpf, Cenpi, Cenpk, Cenpn, Cenpo, Cenpq, Cenpt, Cep135, Cep192, Cep41, Cep72, Cep76, Cep89, Cers2, Cers5, Ces1d, Ces2a, Cetn1, Cfap221, Cfap44, Cfap68, Cgas, Chaf1b, Chchd3, Chdh, Chek2, Chid1, Chit1, Chka, Chm, Chpf, Chpf2, Chtf18, Chuk, Cib4, Cimap1a, Ckap2, Ckap4, Cklf, Cks2, Clasp1, Clcn4, Clec11a, Clic3, Clip1, Clip4, Cmtr2, Cmya5, Cnksr3, Cnpy3, Cnst, Cog3, Coil, Col10a1, Col11a2, Col17a1, Col24a1, Commd7, Commd8, Cope, Copz1, Coq7, Coro2b, Cpa4, Cpa6, Cpsf3, Cpxm2, Crabp1, Cradd, Creb3, Creb3l4, Crip2, Crisp1, Crlf3, Crybg1, Crybg3, Cse1l, Csgalnact2, Ctdp1, Ctnna1, Ctnnb1, Ctps1, Cux1, Cx3cl1, Cxhxorf38, Cyb561, Cyb561d2, Cyb5b, Cyb5r1, Cyb5r3, Cyfip2, Cyld, Cytl1, Da2-19 (PMID 28959563)
- Dapk2, Dapk3, Dapl1, Dck, Dclre1c, Dctpp1, Dcun1d2, Dcun1d4, Ddah1, Ddit4, Ddost, Ddx19b, Ddx25, Ddx39a, Ddx51, Defa31, Defb13, Dennd2b, Dennd2d, Dennd4b, Depdc5, Derl3, Dgcr6, Dgka, Dgkz, Dhps, Dhx34, Diaph3, Dip2c, Diras1, Dnaaf5, Dnah10, Dnai2, Dnaja4, Dnajb11, Dnajb2, Dnajb8, Dnajc3, Dnajc30, Doc2a, Doc2g, Dock1, Dock5, Dpcd, Dppa4, Drd4, Drgx, Dscam, Dsn1, Dsp, Dtl, Dtwd2, Dus3l, Dusp1, Dusp14, Dusp2, Eaf2, Ebp, Eea1, Egln3, Ehbp1l1, Eif1ax, Eif2b3, Eif2b4, Eif3j, Eif4e, Eif5, Eif5a, Elmod2, Elovl2, Emb, Emc7, Emid1, Emilin3, Enpp6, Enpp7, Entpd2, Entpd3, Entpd5, Entr1, Epb41l5, Epcam, Ephb6, Ephx4, Epyc, Erich4, Erlec1, Erp27, Espl1, Esrp2, Esyt2, Ethe1, Evl, Exo5, Ext2, Eya2, Ezh2, F12, F2r, Faah, Fads2b, Fam110a, Fam111a, Fam117b, Siral2, Fam167a, Fam220a, Fam3b, Fam43a, Fam53a, Fam78a, Sack1d, Fam91a1, Fan1, Fanca, Fancd2, Fancg, Faslg, Fbxl13, Fbxo34, Fcho1, Fcsk, Fermt1, Fez1, Fgd4, Fgfbp1, Fgfr3, Fhl2, Fhod3, Fibin, Fibp, Fignl1, Fjx1, Fkbp10, Fkbp11, Flg, Fmnl1, Fmr1, Fndc5, Fosl2, Foxk2, Foxo4, Foxq1, Frey1, Fth1, Fundc1, Fundc2, Fzd9, G2e3, Gabbr2 (PMID 28959563)
- Gabpb2, Gabrb2, Gadd45g, Galk1, Galnt7, Galr1, Garin1b, Gba1, Gcgr, Gcnt3, Gcsam, Gdf15, Gdpd1, Gemin4, Gemin6, Get3, Gga2, Ggt1, Gjb6, Gjc1, Gjd3, Glce, Gltp, Glul, Gmppb, Gmpr2, Gna14, Gnb5, Gne, Gng7, Gnpda1, Gnptg, Golt1b, Got2, Gp1bb, Gpcpd1, Gpnmb, Gpr132, Gpr150, Gpr26, Gpsm2, Gpt2, Gpx2, Greb1l, Grhl3, Grip1, Grk2, Grk6, Gsta5, Gstm1, Gstm4, Gstm6, Gsto1, Gstt1, Gtf2h1, Gtf3a, Gtf3c3, Gyg1, Gzmc, H1f5, H2ac21, H2aj, H3f3b, Haao, Hacd3, Haghl, Hao1, Hars1, Haus4, Hbs1l, Hdac6, Hdac7, Hdgf, Hdlbp, Heatr1, Hebp1, Hectd1, Helb, Hells, Hemk1, Herc3, Hfe, Hiat1-ps1, Hic2, Hid1, Hip1r, Hirip3, Hm13, Hmga1, Hmgcr, Hmgcs2, Hnrnpa2b1, Hnrnpr, Hoxc9, Hpd, Hpse, Hs3st3a1, Hs6st2, Hs6st3, Hsp90ab1, Hspa13, Hspa2, Hspa8, Hsph1, Iapp, Icam1, Ide, Idh3a, Ifngr1, Ift22, Ift70a1, Igfals, Igsf5, Ihh, Il15, Il17re, Il2rb, Il36rn, Ilf2, Impdh2, Incenp, Inpp5b, Inpp5j, Ints10, Ints2, Ints3, Ints5, Invs, Ipo9, Irak1, Ireb2, Irf1, Irf6, Irgm, Irx4, Isyna1, Itga7, Itgam, Itpa, Iyd, Jak1, Jmjd6, Jph2, Jrk, Jrkl, Kars1, Kazn, Kcna1, Kcnip3, Kcnj3 (PMID 28959563)
- Kcnj4, Kcnk16, Kctd9, Kdf1, Kera, Kif18a, Kif18b, Kif20b, Kif22, Kif2a, Kif2c, Kifbp, Kifc1, Klf15, Klhl25, Klhl32, Klhl41, Klra22, Knl1, Kntc1, Kprp, Krt17, Krt33a, Krt4, Krt5, Krt72, Krt73, Krt75, Krt8, Krtap16-5, Ksr1, L2hgdh, L3mbtl3, Lamc2, Large1, Las1l, Lbx2, Ldlrad4, Lemd3, Lhfpl7, Lilra5, Lin7b, Llgl1, Lmbrd2, Lmf1, Lmnb2, Loxhd1, Loxl3, Lratd1, Lrrc14, Lrrc28, Lrrc42, Lrrc59, Lsm14a, Lsm4, Lsm5, Ltv1, Ly6d, Lyar, Lypd6, Macir, Mad1l1, Mad2l1bp, Mafk, Mageh1, Manf, Map2k1, Map3k6, Map3k9, Map4, Mapk11, Mastl, Mat2a, Max, Maz, Mblac1, Mbnl3, Mcm2, Mdc1, Mdga1, Mdh1, Mdh2, Saxo6, Me2, Meaf6, Megf11, Mepe, Mest, Mettl18, Mettl25, Mettl2a, Mfsd11, Slc61a1, Mgarp, Mgat4b, Mien1, Mier1, Mipol1, Mis18bp1, Mitd1, Mki67, Mknk1, Mlph, Mmachc, Mmp17, Mms22l, Mok, Mov10, Mpdz, Mphosph9, Mpped1, Mrm3, Mro, Mrpl46, Mrpl49, Mrps5, Mrto4, Msgn1, Msh2, Mta1, Mtf1, Mthfd1, Mthfd2, Mtmr10, Mtmr7, Mto1, Mtrfr, Mvk, Mxd3, Mybl2, Mycbpap, Myef2, Myh4, Mylk2, Mynn, Myo1b, Myo5b, Myo5c, Naaa, Nab2, Nat8, Nat8f2, Naxd, Nbl1, Ncapd2, Ncaph, Ncaph2, Ndc80, Ndp, Ndrg3 (PMID 28959563)
- Ndufa9, Ndufs8, Nek2, Nemf, Neu1, Nfil3, Nfkbib, Nfkbie, Nfyb, Ngdn, Nipal2, Nipbl, Nisch, Nle1, Nmrk1, Nmt1, Nod1, Npat, Npc2, Nphp1, Nphs1, Npl, Npsr1, Nptxr, Npw, Nqo1, Nrip3, Nrn1l, Nrsn1, Nsl1, Nsmaf, Nt5c3a, Ntaq1, Ntf4, Ntn4, Ntrk2, Nuak2, Nubp2, Nucb1, Nucb2, Nup37, Nup42, Nusap1, Nxpe3, Nxpe5, Ocrl, Odf2, Ogfod1, Ogg1, Olah, Olfml2b, Opalin, Optn, Or10d1, Or10u3, Or1d2, Or1e22, Or2a51, Or2t48, Or2y1d, Or4a66b, Or4f53b, Or4p8, Or51f1g, Or52p2, Or52s1b, Or55b4, Or5ac23b, Or5p66, Or5t5, Or5w13b, Or6c35, Or6c69, Or6c69b, Or8b12, Or9m1b, Orc1, Ormdl2, Osbpl10, Osgin1, Ostc, Otud7a, Otulin, P2ry4, P3h2, Pabir2, Paip1, Pak6, Panx2, Papss2, Paqr5, Parg, Parpbp, Pask, Patj, Pax9, Pcdhb8, Pcsk5, Pctp, Pdcd6ip, Pde4dip, Pdia5, Pdia6, Pdk3, Pdk4, Pds5a, Pdzd11, Pex11b, Pex5l, Pfn3, Pfn4, Pgap3, Pgm1, Pgm3, Phex, Phf20, Phgdh, Phka1, Phkg1, Phtf2, Piezo2, Pigf, Pign, Pigo, Pik3c3, Pik3cd, Pip4k2a, Pip4k2c, Pisd, Pitx2, Pkm, Pkmyt1, Pkn1, Pkn3, Pkp1, Plbd1, Plcl2, Pld4, Plek2, Plekha1, Plekhf2, Plin5, Plk3, Plpp5, Plppr4, Plrg1, Pmel, Pnlip, Pnpla7, Poc5 (PMID 28959563)
- Podnl1, Pof1b, Pola2, Pold1, Pold3, Poldip3, Pole, Pole2, Polg, Polr1a, Polr1f, Polr2l, Polr2m, Polr3b, Polr3d, Pop4, Pop5, Ppa1, Ppbp, Ppil1, Ppp1cb, Ppp1r16a, Ppp5c, Ppt2, Pramef8, Prc1, Prdm13, Prdm2, Prdm5, Prdx3, Prmt3, Prmt5, Prorp, Proser1, Prp25l1, Prpf4b, Prr33, Prtfdc1, Prxl2b, Psd4, Psip1, Psma4, Psmb10, Psmb7, Psmc3, Psmd13, Psmd14, Psmd7, Psme1, Psmg2, Ptbp1, Ptgs1, Ptk2b, Ptp4a1, Ptp4a3, Ptpn9, Ptprn, Pttg1, Pttg1ip, Ptx3, Pus10, Pwwp3a, Pwwp3b, Pycard, Pygm, Qpctl, Qsox2, Rab19, Rab20, Rab24, Rab26, Rab38, Rab4b, Rab5a, Rabif, Racgap1, Rad51, Rad51ap1, Raet1l, Ramp3, Rap2c, Rapgef3, Rapgef4, Rasd1, Rasd2, Rasl2-9, Rb1, Rbbp9, Rbm18, Rbm19, Rbm3, Rbm47, Rbm7, Rcc2, Rdh10, Rdh11, Rdx, Recql, Reep2, Reep4, Rela, Relt, Rev1, Rexo2, Rexo5, Rfc4, Rfc5, Rfxap, Rgs17, Rgsl2h, Rhbg, Rhob, Rhod, Rida, Rims1, Rims3, Riok3, Riox1, Rit2, Rmc1, Rmi2, Rmnd5b, Rnf168, Rnf5, Rom1, Rpa2, Rpl22l1, Rpl36a, Rps14, Rps6kl1, Rrm2, Rrp1b, Rsl24d1, Rsph14, Rsph3, Rsph9, Rsrc1, Rsrp1, Rt1-ec2, RT1-T24-1, Rtbdn, Rtn3, Rtn4, Rufy1, Samd8, Samtor, Saxo4, Scel, Scgn, Scn1b (PMID 28959563)
- Scnn1a, Scnn1b, Sec11a, Sec13, Sec14l3, Sec22a, Sec61a1, Sec63, Selenbp1, Selenof, Selenoi, Selenos, Selenok, Selenoo, Sema4a, Serp1, Serpina11, Serpinb10, Serpinb12, Serpinb1a, Serpinb5, Sestd1, Setd3, Setmar, Sf3b3, Sfxn2, Sgk1, Sgms1, Sh3bp5, Shisa5, Shox2, Sit1, Ska1, Skic3, Skic8, Skp1, Slamf8, Slc11a2, Slc12a8, Slc17a9, Slc22a4, Slc23a4, Slc25a11, Slc25a13, Slc25a19, Slc25a22, Slc25a32, Slc25a33, Slc25a5, Slc28a2, Slc2a10, Slc31a2, Slc34a3, Slc35e2b, Slc36a3, Slc37a3, Slc38a2, Slc39a7, Slc3a2, Slc40a1, Slc41a2, Slc44a1, Slc44a2, Slc50a1, Slc52a3, Slc5a5, Slc6a18, Slc7a1, Slc7a11, Slc7a6, Slitrk5, Slpi-ps1, Sltm, Slx1b, Smad6, Smc6, Smchd1, Smg6, Smim23, Smim3, Smpd2, Smpd4, Smpdl3b, Smtnl2, Smyd4, Snapc5, Sncb, Sncg, Snrnp40, Snrpd1, Sntg2, Snx14, Socs2, Sorcs2, Sorl1, Sort1, Sp2, Sp5, Spag1, Spag5, Spag8, Spata25, Spc25, Spcs1, Spdl1, Spg21, Sphk1, Sphk2, Spin2a, Spindoc, Spink4, Spred3, Spryd4, Sptlc3, Sqle, Srpk1, Srsf2, Ssmem1, Ssr1, Sstr4, St14, St7, Stag3, Stam, Stat2, Stat4, Stat5b, Steap1, Stfa3, Stip1, Stk26, Stkld1, Stom, Stt3a, Stub1, Stx1b, Stx3, Stxbp2, Stxbp5, Sucla2, Sucnr1, Sumf2, Supv3l1, Susd1, Susd2, Suv39h1, Sv2a, Syn3, Sytl1, Sytl5 (PMID 28959563)
- Tab1, Taf1a, Taf5, Taf5l1, Taf8, Tas2r124, Tas2r144, Tasp1, Tax1bp1, Tbc1d5, Tbcb, Tbccd1, Tbx19, Tceanc2, Tcf25, Tecrl, Tekt4, Tent5b, Tex11, Tfcp2l1, Tff2, Tfpi2, Tfrc, Tgfb3, Tgif2, Tgs1, Thoc5, Thtpa, Tial1, Timm23, Timp4, Tipin, Tk1, Tle1, Tlr12, Tmed10, Tmed2, Tmed3, Tmed9, Tmem127, Tmem129, Tmem139, Tmem14a, Tmem156, Tmem158, Tmem170b, Tmem175, Vma12, Tmem222, Tmem229b, Tmem237, Slc35d4, Tmem252, Tmem253, Tmem258, Tmem54, Tmem68, Tmem74b, Tmem98, Tmprss11d, Tmx2, Tnfsf9, Tob2, Toe1, Top2a, Top3b, Topbp1, Tor1a, Tor1b, Tor4a, Tox, Tp63, Tpcn2, Tpd52, Tpd52l1, Tpmt, Tpo, Tprn, Tpst1, Tra2b, Traf3, Trappc1, Trappc14, Mlnr, Trim37, Trim50, Trim54, Trim72, Tyw2, Trmt6, Trmt61a, Trnau1ap, Troap, Trpm7, Trpv1, Try10, Tsks, Tsn, Tspan3, Tst, Tsx, Ttc13, Ttc27, Ttc7b, Ttk, Ttn, Ttpal, Tuba1b, Tuba1c, Tuft1, Tvp23b, Twf1, Twnk, Txlna, Txn2, Txndc16, Ubac1, Ubd, Ube2g2, Ube2s, Ube2t, Ube2v2, Ube4b, Ubn1, Ubox5, Ubr3, Ufc1, UGT1A6, Umps, Unc13a, Unc79, Uqcc5, Uso1, Usp13, Usp14, Usp15, Usp25, Usp39, Usp48, Usp5, Usp53, Usp9x, Utp11, Utp4, Vamp7, Vash2, Vav3, Vgf, Vipr2, Vom1r6 (PMID 28959563)
- Vom2r19, Vom2r36, Vom2r4, Vom2r8, Vopp1, Vps16, Vps26c, Vps33b, Wars1, Wdr12, Wdr17, Wdr20, Wdr25, Wdr47, Wdr48, Wfdc5, Wif1, Wnt10a, Wnt4, Wrap73, Xirp2, Xkrx, Xpo5, Atp23, Ydjc, Yeats4, Yif1b, Yipf2, Yipf6, Ywhaq, Zbtb16, Zbtb2, Zbtb3, Zbtb6, Zc3h12a, Zc3h12d, Zc3hc1, Zc4h2, Zcchc10, Zdhhc3, Zfand2a, Zfat, Zfp1, Zfp110, Zfp18, Zfp280d, Zfp335, Zfp352, Zfp414, Zfp423, Zfp53, Zfp534l2, Zfp61, Zfp652, Zfp653, Zfp691, Zfp775, Zfp787, Zfp879, Zfp956, Zfpl1, Zgrf1, Zmym3, Zmynd10, Znhit2, Znrf1, Zp4, Zyg11a, Zyx (PMID 28959563)
- Capn2, Ccnl1, Cycs, Cyp3a9, Cyp7a1, Ddx52, Dynlrb1, Eif2s1, Gls, Gsta2, Gstp1, Igf1, Pdcd2, Slco6b1, Sra1, Sult1c2a, Txn1, Zfp24 (PMID 15749267)
- Atf4, Cd36, Ddit3, Eif2a, Eif2ak3, Ern1, G6pc1, Gsk3b, Hspa5, Keap1, Nfe2l2, Nos1, Nr1h3, Pck1, Srebf2 (PMID 38604440)
- Casp3, Cat, Cyp11a1, Fas, Insl3, Kit, Lhcgr, Star, Testin (PMID 22459607)
- Il1b, Il6, Mt2, Sod2, Tnf (PMID 25858877)
- Bdnf, Gdnf, Ngf, Vegfa (PMID 36154307)
- Casp1, Cd40, Il18, Nlrp3 (PMID 31073625)
- Cyp2e1, Grin1, Hmox1, Ppp3r2 (PMID 28606764)
- Egr1, Rbfox3, Sst (PMID 36328537)
- G6pc1, Pc, Pygl (PMID 31644924)
- Mapk14, Tp53 (PMID 36598108)
- Nefl, Nefm (PMID 10678756)
- Nfkb1, Nos2 (PMID 38614435)
- Nr1d1, Pik3r1 (PMID 22197712)
- Ar (PMID 32151602)
- Bax (PMID 27920337)
- Dio2 (PMID 18430446)
- Foxo3 (PMID 33582169)
- Ifng (PMID 29913234)
- Slc1a3 (PMID 12853321)
- Slc38a3 (PMID 16179550)
- Th (PMID 25943760)
- Ube2d2b (PMID 38152866)

Acrylamide affects the expression of mRNA:
- Acta2, Adamts2, Adamtsl5, Adhfe1, Agfg2, Akirin2, Aldoc, Alg11, Ankrd13c, Apcdd1, Arfgef3, Arhgap10, Arpp21, Asap3, Asb14, Atl2, Atp2a2, Atp5if1, B4galt3, Bcl2l1, Bltp2, Blvrb, Bmpr1b, Bola1, C1h19orf47, C1qc, C5, C8h3orf18, Cacfd1, Calm1, Calu, Canx, Capn1, Ccdc89, Ccnd2, Ccng2, Cct4, Cdipt, Cfap97, Cfb, Chic1, Chmp5, Chrm3, Chrnd, Chrne, Chst11, Cldn23, Cldn4, Cltb, Cntfr, Coq10a, Coq8b, Coro6, Cr1l, Crebrf, Crlf1, Ctrb1, Cttn, Cyp2c23, Cyp2e1, Cyp2f4, Cyp2j4, Dad1, Dcaf7, Dclk3, Depp1, Dmbx1, Dmkn, Dnah9, Dnajb5, Dnajc22, Dnajc28, Dstn, Duox2, Efcab14, Efna5, Eif2ak2, Extl1, F5, Fam167b, Fhit, Fhl3, Fkbp2, Fndc1, Gfpt2, Gls2, Glyatl3, Gnpat, Grb10, Grem2, Gria4, Grin3a, Gstm7, Gypa, Gys1, H2aj, Havcr1, Hdac1, Higd1b, Hint2, Hspb8, Idi2l3, Il13ra1, Insyn1, Iqsec3, Iqub, Itga6, Kcnb2, Kcne5, Kcnh4, Klhdc3, Klhl15, Krt13, Krtcap2, Krtcap3, Ky, Lekr1, Lgals3bp, Lhfpl1, Lin7c, Lipt2, Lrif1, Lrrc14b, Lrrc24, Lrriq3, Ltbp4, Lurap1, Man2b2, Mapk12, Mef2d, Mfap2, Mfsd6, Mief2, Mif, Mmp2, Mon1b, Mstn, Mtfr1l, Mydgf, Myl6, Nckipsd, Ncoa7, Nexmif, Npb, Nr4a2, Obscn, Ogfod3, Olig2, Opn3, Or4c127 (PMID 28959563)
- Or52ae9, P2ry1, Parp11, Pcbd2, Pcdhb22, Pde1a, Pdgfb, Pianp, Pkdcc, Plscr1, Ppfia4, Ppia, Ppm1a, Prkcb, Prkcq, Prodh1, Ptprh, Ptprz1, Pxdc1, Qsox1, Rab28, Rabep2, Rapgef6, Rbm24, Rbpj, Rfk, Ripor3, Rnaset2, Rps4x-ps13, Scara5, Scly, Sdsl, Serpinf2, Sesn1, Sh3rf2, Sil1, Sim2, Slc25a30, Slc35d1, Slc39a11, Slc45a2, Slc46a3, Smoc2, Smtn, Snx10, Socs7, Sorbs2, Spdya, Spry1, Steep1, Svil, Svip, Tbx15, Tcea1, Teddm3, Tes, Tgfbi, Thbs2, Thbs4, Tmcc1, Tmem160, Tmem171, Tmod1, Tnc, Tnfsf13, Trabd, Trappc6a, Trim25, Trim29, Tspo, Ttc14, Ttc39a, Twf2, Usp51, Yipf1, Zc3h13, Zcchc3, Zfp703 (PMID 28959563)
- Cd36, Gzmk (PMID 15749267)
- Mbp (PMID 22954530)
- Ryr3 (PMID 28606764)

Acrylamide results in increased expression of protein:
- Hmox1, Il6, Nfkbia, Nqo1, Ptgs2, Tnf (PMID 29426002)
- Capn1, Cdk5, Map2, Mapt, Tubb5 (PMID 30096436)
- Akt1, Ifng, Jak2, Ube2d2b (PMID 38152866)
- Atf4, Ddit3, Hspa5 (PMID 33421551)
- Bax, Casp3, Cycs (PMID 28056603)
- Becn1, Cyp2e1, Sqstm1 (PMID 33545342)
- Il18, Il1b, Nlrp3 (PMID 31073625)
- Canx, Ppp3ca (PMID 37353096)
- Capn2, Tubb5 (PMID 29524570)
- Cdkn1a, Foxo3 (PMID 33582169)
- Nefl, Nefm (PMID 10678756)
- Ache (PMID 36657526)
- Casp9 (PMID 31971015)
- Gja1 (PMID 24928766)
- H2ax (PMID 37987225)
- Havcr1 (PMID 38348719)
- Lhb (PMID 22459607)
- Nos2 (PMID 15977197)
- Pcna (PMID 16179551)
- Rela (PMID 38614435)
- Syp (PMID 15864552)
- Tgfb1 (PMID 38242491)
- Th (PMID 25943760)
- Traf2 (PMID 38604440)

Acrylamide results in decreased expression of protein:
- Bcl2l1, Gpx1, Il10, Sod1 (PMID 38242491)
- Gnrh1, Kif2c, Kiss1 (PMID 38614435)
- Ache, Calca (PMID 34509579)
- Chat, Nfe2l2 (PMID 36657526)
- Alb (PMID 38348719)
- Bcl2 (PMID 28056603)
- Bdnf (PMID 33421551)
- Cat (PMID 25934431)
- Ccnd1 (PMID 33582169)
- Fshb (PMID 22459607)
- Hspa8 (PMID 15081597)
- Ins1 (PMID 31644924)
- Itpr3 (PMID 37353096)
- Krt14 (PMID 33211169)
- Lhb (PMID 36598108)
- Map2 (PMID 29524570)
- Nos1 (PMID 15977197)
- Tac1 (PMID 1647505)
- Tjp1 (PMID 22801078)
- Txn1 (PMID 31971015)

Acrylamide results in increased phosphorylation of protein:
- Eif2ak3, Eif2s1, Mapt (PMID 33421551)
- Eif2a, Ern1 (PMID 38604440)
- Mapk1, Mapk3 (PMID 33545342)
- Nfkbia (PMID 38242491)

Acrylamide results in decreased phosphorylation of protein:
- Creb1, Gsk3b, Mapk1, Mapk3 (PMID 33421551)
- Akt1 (PMID 29607694)
- Mtor (PMID 33545342)

Acrylamide results in decreased activity of protein:
- Ckb, Ckmt1 (PMID 15038071)
- Gpx1, Sod1 (PMID 28056603)
- Cat (PMID 25858877)
- Chat (PMID 11779407)

Acrylamide results in increased activity of protein:
- Ache (PMID 25199698)
- Casp3 (PMID 27920337)
